MNXR187115: reaction in the MetaNetX namespace

Reaction: a [methyl-Co(III) methylamine-specific corrinoid protein] + coenzyme M = a [Co(I) methylamine-specific corrinoid protein]
Not balanced or not checked.

The same reaction in each source database:
- ModelSEED rxn46853: CoM + Methylated-MtmC-Proteins = H+ + MtmC-Proteins
